Pathway figure: TERRA regulation of telomere length for the protection of chromosome ends involving TRF2
Paper: Role of TERRA in the Regulation of Telomere Length. Caiqin Wang, et al. Int J Biol Sci. 2015;11(3):316-323. PMC4323371, F1
Candidate Homo sapiens genes, from OCR of the figure and alias matching: CTCF, EXO1, ATM
Candidate Mus musculus genes, from OCR of the figure and alias matching: Ctcf, Exo1, Atm

Caption: TERRA regulation of telomere length for the protection of chromosome ends involving TRF2. CTCF recruits RNAPII to the CpG-island promoter and promotes TERRA transcription, CTCF and cohesin stabilization and TRF1/TRF2 binding to subtelomeres prevents telomere DNA damage signaling. The binding of TERRA to TRF2 hinders the formation of T-loops and activates the ATM kinase pathway. The THO complex enables the packaging of TERRA into RNPs and inhibits unscheduled TERRA expression, which could avoid the redundant removal of TERRA from the T-loop. TERRA interacts with the Exo1-inhibiting Ku70/80 dimer and promotes Exo1-dependent resection at chromosome ends to shorten the telomere.
